Pathway figure: Whole Transcriptome Analysis of Differentially Expressed Genes in Cultured Nile Tilapia (O. niloticus) Subjected to Chronic Stress Reveals Signaling Pathways Associated with Depressed Growth
Paper: Whole Transcriptome Analysis of Differentially Expressed Genes in Cultured Nile Tilapia (O. niloticus) Subjected to Chronic Stress Reveals Signaling Pathways Associated with Depressed Growth. John Gitau Mwaura, et al. Genes (Basel). 2023 Apr;14(4):795. PMC10137778, F8
Possible Homo sapiens genes, matched automatically to the figure's text: RYR2, HRC, CASQ2

Caption: KEGG plot showing the cardiac muscle contraction pathway showing the pathway terms that are enriched in ammonia treatment. The red border shows the enriched terms.
